Possible Homo sapiens genes, matched automatically to the figure's text: ERBB4, NRG1, ERBB2, MTOR, NRG2, ERBB3

Caption: NRG–ErbB signaling pathway. Neuregulin-1 (NRG1) and NRG2 bind to ErbB3 and/or ErbB4, which in turn undergoes homo or heterodimerization and activates PI3K. PI3K then activates AKT and subsequently mTOR causing initiation of protein synthesis via the mTOR signaling pathway. mTOR phosphorylates and activates P70S6K which facilitates phosphorylation of small ribosomal protein 6 (S6) and eukaryotic translation initiation factor 4B (eIF4B) and leads to initiation of protein synthesis. Activated mTOR also causes phosphorylation and inactivation of eIF4EBP1, which release eIF4E and facilitates translation.
Paper: Peripheral Transcription of NRG-ErbB Pathway Genes Are Upregulated in Treatment-Resistant Schizophrenia. Md Shaki Mostaid, et al. Front Psychiatry. 2017;8:225. PMC5681734, Figure 1
Pathway figure: NRG–ErbB signaling pathway
